Reaction: FAD + Succinate <-> Fumarate + FADH2 (SABIO-RK)

Rattus norvegicus: succinate dehydrogenase (ubiquinone) (EC 1.3.5.1).
  FAD + Succinate => FADH2 + Fumarate; pH 7.2, 28 °C; Vmax 9.133e-21 mol s^-1 g^-1, Km(Succinate) 0.0037 M
  Succinate + FAD => Fumarate + FADH2; rate law Competitive inhibition; pH 7.2, 28 °C; Km(Succinate) 0.0125 M, Ki(Malate) 0.0015 M, concentration(Malate) 0.005 M, Vmax 9.133e-21 mol s^-1 g^-1
Shewanella frigidimarina: succinate dehydrogenase (ubiquinone) (EC 1.3.5.1).
  Fumarate + FADH2 => FAD + Succinate; recombinant; pH 7.5, 25 °C; kcat 370 ± 10 s^-1, concentration(Fumarate) 0 to 0.00035 M, Km(Fumarate) 2.8e-05 ± 3e-06 M
  Fumarate + FADH2 => Succinate + FAD; recombinant; pH 9, 25 °C; concentration(Fumarate) 0 to 0.00035 M, Km(Fumarate) 1.7e-05 ± 2e-06 M, kcat 210 ± 13 s^-1
Shewanella frigidimarina: succinate dehydrogenase (ubiquinone) (EC 1.3.5.1), fccA (P0C278). Source: Probing domain mobility in a flavocytochrome (PMID 15109257).
  FADH2 + Fumarate => Succinate + FAD; rate law Michaelis-Menten; recombinant; pH 6, 25 °C; kcat 658 ± 34 s^-1, Km(Fumarate) 4.3e-05 ± 1e-05 M, concentration(Fumarate) 0 to 0.001 M
  FADH2 + Fumarate => Succinate + FAD
  Succinate + FAD => FADH2 + Fumarate
  FADH2 + Fumarate => Succinate + FAD; rate law Michaelis-Menten; recombinant; pH 7.2, 25 °C; Km(Fumarate) 2.5e-05 ± 2e-06 M, kcat 509 ± 15 s^-1, concentration(Fumarate) 0 to 0.001 M
  Fumarate + FADH2 => FAD + Succinate
  Fumarate + FADH2 => FAD + Succinate; rate law Michaelis-Menten; recombinant; pH 7.5, 25 °C; Km(Fumarate) 2.8e-05 ± 3e-06 M, concentration(Fumarate) 0 to 0.001 M, kcat 370 ± 10 s^-1
  Fumarate + FADH2 => Succinate + FAD
  Succinate + FAD => Fumarate + FADH2
  FADH2 + Fumarate => FAD + Succinate; rate law Michaelis-Menten; recombinant; pH 9, 25 °C; kcat 210 ± 13 s^-1, concentration(Fumarate) 0 to 0.001 M, Km(Fumarate) 7e-06 ± 2e-06 M
  FADH2 + Fumarate => FAD + Succinate
Shewanella frigidimarina: succinate dehydrogenase (ubiquinone) (EC 1.3.5.1), fccA (Q07WU7). Source: Kinetic and Crystallographic Analysis of the Key Active Site Acid/Base Arginine in a Soluble Fumarate Reductase (PMID 11591148).
  FADH2 + Fumarate => FAD + Succinate; recombinant; pH 6, 25 °C; concentration(Fumarate) 0 to 0.00035 M, Km(Fumarate) 4.3e-05 ± 1e-05 M, kcat 658 ± 34 s^-1
  Fumarate + FADH2 => Succinate + FAD
  FADH2 + Fumarate => Succinate + FAD; recombinant; pH 7.2, 25 °C; Km(Fumarate) 2.5e-05 ± 2e-06 M, concentration(Fumarate) 0 to 0.00035 M, kcat 509 ± 15 s^-1
  Fumarate + FADH2 => FAD + Succinate